PYGB: pathway-derived functional interactions
Reactome functional interaction network. Organism: Homo sapiens.

PYGB is acted on by [catalysis] PHKA1, PHKA2, PHKB, PHKG1, PHKG2.
PYGB is functionally linked, without direction, to [same reaction] CALM3.